Pathway figure: Modeling the Tumor Microenvironment and Pathogenic Signaling in Bone Sarcoma
Paper: Modeling the Tumor Microenvironment and Pathogenic Signaling in Bone Sarcoma. Eric R. Molina, et al. Tissue Eng Part B Rev.  June 2020;26(3):249-271. PMC7310212, F1
Possible Homo sapiens genes, matched automatically to the figure's text: MTOR, IGF1R, IGF1, PTEN, RHEB, TSC2, TSC1, EIF4E, PDK1, MST1, LATS1, TEAD1, RHO

Caption: Crosstalk between the IGF-1R/mTOR and Hippo pathways via the mechanical microenvironment. The canonical IGF-1R/mTOR pathway (left; yellow and orange proteins; pink backdrop) shares substantial interaction with various mechanosensitive proteins (right; pink, orange, and green proteins; blue backdrop). Mechanical signals are generated from integrin binding and from the stress on the actin cytoskeleton (pink proteins). Several interactors are involved in both signal cascades (orange proteins). Nuclear YAP/TAZ promotes signaling through mTOR by inhibiting PTEN through microRNA (red proteins and signal molecules).
